TRPM6
Type: protein
Organism: Homo sapiens
Identifier: Q9BX84
Protein name: Transient receptor potential cation channel subfamily M member 6

Curated causal relations that act on it:
RACK1 (Small ribosomal subunit protein RACK1) down-regulates the activity of TRPM6 by binding.
  Evidence (PMID 18258429; Homo sapiens, HEK-293 cell): We identified RACK1 as the first TRPM6-associated protein and demonstrated that RACK1 inhibits TRPM6 channel activity depending on the phosphorylation state T1851 in the α-kinase domain.

TRPM6 (Transient receptor potential cation channel subfamily M member 6) down-regulates the activity of TRPM6 by phosphorylation at Thr1851 (FNQVKPQtIPYTPRF).
  Evidence (PMID 18258429; Homo sapiens): Autophosphorylation of Threonine1851 in the Kinase Domain Is Essential for the Inhibitory Effect of RACK1